Analysis strategy (–) to identify the putative regulatory effect of GWAS candidate () on FRMD3 regulation (), linking the gene to transcriptional regulation of the BMP pathway (–) and DN and suggesting a hypothetical regulatory model ()
From Single Nucleotide Polymorphism to Transcriptional Mechanism. Sebastian Martini, et al. Diabetes. 2013 Jul;62(7):2605-2612. PMC3712052, F1

Overview of the analysis strategy (–) to identify the putative regulatory effect of GWAS candidate () on FRMD3 regulation (), linking the gene to transcriptional regulation of the BMP pathway (–) and DN and suggesting a hypothetical regulatory model ().

Candidate Homo sapiens genes, from OCR of the figure and alias matching: FRMD3, MAP3K7, KRAS, XIAP
